Pathway figure: Mechanistic overview of the RT-cGAS-STING axis and its multi-level regulation in the tumor immune microenvironment
Paper: Calibrating the RT-cGAS-STING axis to drive cold-to-hot tumor transformation: mechanistic foundations and translational strategies for combination with immunotherapy. Yi-Fan Kang, et al. Mol Cancer. 2026;25(NA). PMC13081392, F2
Automatic matches of the figure's words to Homo sapiens gene names (unchecked): SLC19A1, CXCL10, CXCL9, TREX1, CGAS, SAMHD1, IRF3, TBK1, ABCC1

Caption: Mechanistic overview of the RT-cGAS-STING axis and its multi-level regulation in the tumor immune microenvironment. Layer 1 (Sources & Regulators): RT induces double-strand breaks (DSBs), leading to micronuclei formation and mtDNA release into the cytosol, engaging cGAS. Simultaneously, RT-induced apoptosis activates Caspase-3/7/9, proteolytically cleaving cGAS/STING and suppressing immune signaling. Negative regulators include TREX1, ENPP1, and chromatin tethering. Layer 2 (Signaling): Activated cGAS synthesizes 2′3′-cGAMP, which spreads to bystander cells via SLC19A1 and LRRC8/VRAC channels. STING translocates from the ER to the Golgi via COP-II vesicles, facilitated by ACBD3, recruiting TBK1/IRF3 to initiate type I IFN and chemokine transcription. Layer 3 (Immune consequences): Secreted cytokines promote DC maturation and antigen cross-priming. Neutrophil NETosis forms a barrier limiting circulating CD8⁺ T cell infiltration, making tumor clearance dependent on tissue-resident CD8⁺ T cells. The pathway also supports vascular normalization via VCAM-1/ICAM-1 upregulation. Layer 4 (Modulators): Pathway output is dose-dependent; moderate doses favor activation, whereas ablative doses induce shutdown. Chronic activation triggers negative feedback, including adaptive PD-L1 upregulation, myeloid skewing (M2 polarization, IDO pathway), fibrosis, and ER stress–induced T-cell exhaustion. Created with Adobe Illustrator 2024
